Source: MetaCrop pathway diagram (crop plants)

Processes:
1. glyoxylate [peroxisome] + L-asparagine [peroxisome] <=> L-glycine [peroxisome] + 2-oxosuccinamate [peroxisome]
   catalysed by: asparagine--oxo-acid transaminase (EC 2.6.1.14) [peroxisome]
2. H2O [peroxisome] + 2-oxosuccinamate [peroxisome] <=> NH3 [peroxisome] + oxaloacetate [peroxisome]
   catalysed by: omega-amidase (EC 3.5.1.3) [peroxisome]
3. L-asparagine [cytosol] + H2O [cytosol] => L-aspartate [cytosol] + NH3 [cytosol] + H+ [cytosol]
   catalysed by: asparaginase (EC 3.5.1.1) [cytosol]

The pathway described above is: Asparagine degradation
